MNXR178151: glutamate dehydrogenase 2

Reaction: 2-oxoglutarate (MNXM1368744) + NAD(P)H (MNXM588019) + NH4(+) (MNXM729302) = NAD(P) (MNXM588018) + L-glutamate (MNXM741173) + H2O (WATER)
Not balanced or not checked.
Compounds:
- 2-oxoglutarate (MNXM1368744; chebi:16810), C5H4O5, charge -2, SMILES O=C([O-])CCC(=O)C(=O)[O-]
- NAD(P)H (MNXM588019; seedM:cpd29416)
- NH4(+) (MNXM729302; chebi:28938), H4N, charge 1, SMILES [H][N+]([H])([H])[H]
- NAD(P) (MNXM588018; seedM:cpd29415)
- L-glutamate (MNXM741173; chebi:29985), C5H8NO4, charge -1, SMILES [NH3+][C@@H](CCC(=O)[O-])C(=O)[O-]
- H2O (WATER; mnx:WATER), H2O, charge 0, SMILES [H]O[H]
EC numbers: 1.4.1.3 (glutamate dehydrogenase [NAD(P)(+)])

The same reaction in each source database:
- ModelSEED rxn27885 (glutamate dehydrogenase 2; GLUTAMATE-DEHYDROGENASE-(NAD(P)+)-RXN.c; Glutamate dehydrogenase (NAD(P)+); Glutamic dehydrogenase): H2O + L-Glutamate + NAD(P) = NH3 + 2-Oxoglutarate + NAD(P)H
